Pathway figure: Schematic metabolite maps of MDHΔC-CR plants
Paper: Redox regulation of NADP-malate dehydrogenase is vital for land plants under fluctuating light environment. Yuichi Yokochi, et al. Proc Natl Acad Sci U S A. 2021 Feb 9;118(6):e2016903118. PMC8017969, F5

Caption: Schematic metabolite maps of MDHΔC-CR plants. (A) Metabolite alterations in light-adapted (16 h) MDHΔC-CR plants compared with those in Control-CR plants. (B) Metabolite alterations in dark-adapted (8 h) MDHΔC-CR plants compared with those in Control-CR plants. (A and B) Plants used for metabolome analysis were grown under LD-GL conditions for 4 wk. The ratio of each metabolite content in MDHΔC-CR and Control-CR plants was normalized by Log2(fold) and was displayed as a color box based on the metabolite data shown in SI Appendix, Table S1 (n = 5, biological replicates). Cyan and magenta arrows represent NADPH consuming and producing reactions, respectively. Metabolites shown in gray were not determined or not detected. Each symbol indicates significant difference (*P < 0.05; †P < 0.01; ‡P < 0.001; Welch’s t test) between the values of Control-CR and MDHΔC-CR plants. A map for the malate valve and malate-aspartate shuttle is shown without metabolite level data. The metabolome data shown here indicate overall levels of metabolites in leaf extracts. 2OG, 2-oxoglutarate; 6PG, 6-phosphogluconate; BPGA, 1,3-bisphosphoglycerate; CBC, Calvin–Benson cycle; DHAP, dihydroxyacetone phosphate; E4P, erythrose-4-phosphate; F6P, fructose-6-phosphate; FBP, fructose-1,6-bisphosphate; G1P, glucose-1-phosphate; G-3P, glycerol-3-phosphate; G6P, glucose-6-phosphate; GA, glycerate; GABA, γ-aminobutyrate GAP, glyceraldehyde-3-phosphate; HomoSer, homoserine; MDA, monodehydroascorbate; OAA, oxaloacetate; OPPP, oxidative pentose-phosphate pathway; PEP, phosphoenolpyruvate; PG, 2-phosphoglycolate; PGA, 3-phosphoglycerate; R5P, ribose-5-phosphate; Ru5P, ribulose-5-phosphate; RuBP, ribulose-1,5-bisphosphate; S7P, sedoheptulose-7-phosphate; TAG, triacylglycerol; TCA, tricarboxylic acid.
